PAPOLB
Type: protein
Organism: Homo sapiens
Identifier: Q9NRJ5
Protein name: Poly(A) polymerase beta

Targets:
- PAPOLB up-regulates mRNA_polyadenylation (phenotype) (indirect). PMID 19224921
- PAPOLB stabilizes messenger RNA (small molecule) by chemical modification. PMID 19224921